Left side:
- 6-(alpha-D-glucosaminyl)-(1-octadecanoyl,2-(9Z)-octadecenoyl-sn-glycero-3-phospho)-1D-myo-inositol [6-(α-D-glucosaminyl)-(1-stearoyl,2-(9Z)-octadecenoyl-sn-glycero-3-phospho)-1D-myo-inositol zwitterion] (inside): CHEBI:190691; formula C51H96NO17P, charge 0; SMILES CCCCCCCC/C=C\CCCCCCCC(=O)O[C@H](COC(=O)CCCCCCCCCCCCCCCCC)COP(=O)([O-])O[C@@H]1[C@H](O)[C@H](O)[C@@H](O)[C@H](O)[C@H]1O[C@H]1O[C@H](CO)[C@@H](O)[C@H](O)[C@H]1[NH3+]
Right side:
- 6-(alpha-D-glucosaminyl)-(1-octadecanoyl,2-(9Z)-octadecenoyl-sn-glycero-3-phospho)-1D-myo-inositol [6-(α-D-glucosaminyl)-(1-stearoyl,2-(9Z)-octadecenoyl-sn-glycero-3-phospho)-1D-myo-inositol zwitterion] (outside): CHEBI:190691; formula C51H96NO17P, charge 0; SMILES CCCCCCCC/C=C\CCCCCCCC(=O)O[C@H](COC(=O)CCCCCCCCCCCCCCCCC)COP(=O)([O-])O[C@@H]1[C@H](O)[C@H](O)[C@@H](O)[C@H](O)[C@H]1O[C@H]1O[C@H](CO)[C@@H](O)[C@H](O)[C@H]1[NH3+]
Reaction SMILES (left to right): CCCCCCCC/C=C\CCCCCCCC(=O)O[C@H](COC(=O)CCCCCCCCCCCCCCCCC)COP(=O)([O-])O[C@@H]1[C@H](O)[C@H](O)[C@@H](O)[C@H](O)[C@H]1O[C@H]1O[C@H](CO)[C@@H](O)[C@H](O)[C@H]1[NH3+]>>CCCCCCCC/C=C\CCCCCCCC(=O)O[C@H](COC(=O)CCCCCCCCCCCCCCCCC)COP(=O)([O-])O[C@@H]1[C@H](O)[C@H](O)[C@@H](O)[C@H](O)[C@H]1O[C@H]1O[C@H](CO)[C@@H](O)[C@H](O)[C@H]1[NH3+]
Status: approved, transport across a membrane, chemically balanced.

Enzymes curated in Swiss-Prot (6 proteins, 6 organisms):
- Homo sapiens (Human): CLPTM1L, Lipid scramblase CLPTM1L (Q96KA5; experimental; PMID:35344438)
- Bos taurus (Bovine): CLPTM1L, Lipid scramblase CLPTM1L (A2VE61; by similarity)
- Danio rerio (Zebrafish) (Brachydanio rerio): clptm1l, Lipid scramblase CLPTM1L (Q6DHU1; by similarity)
- Gallus gallus (Chicken): CLPTM1L, Lipid scramblase CLPTM1L (Q5ZKJ0; by similarity)
- Mus musculus (Mouse): Clptm1l, Lipid scramblase CLPTM1L (Q8BXA5; by similarity)
- Pongo abelii (Sumatran orangutan) (Pongo pygmaeus abelii): CLPTM1L, Lipid scramblase CLPTM1L (Q5R7B1; by similarity)

Literature: PMID:35344438

These participants make up RHEA:71495: 6-(alpha-D-glucosaminyl)-(1-octadecanoyl,2-(9Z)-octadecenoyl-sn-glycero-3-phospho)-1D-myo-inositol(in) = 6-(alpha-D-glucosaminyl)-(1-octadecanoyl,2-(9Z)-octadecenoyl-sn-glycero-3-phospho)-1D-myo-inositol(out)
Specific form of: a 6-(alpha-D-glucosaminyl)-1-(1,2-diacyl-sn-glycero-3-phospho)-1D-myo-inositol(in) = a 6-(alpha-D-glucosaminyl)-1-(1,2-diacyl-sn-glycero-3-phospho)-1D-myo-inositol(out) (RHEA:71491)
